Candidate Homo sapiens genes, from OCR of the figure and alias matching: ACOD1, CLEC4D, NCAPG2, IDO1

Caption: Nutritional immunity to Mtb. (A) Depletion of tricarboxylic acid (TCA) cycle and potential glyoxylate shunt substrates via a cis-aconitate decarboxylase known as immunoresponsive gene-1 (IRG1) that resides in mitochondria. Position at which IRG1 blocks anaplerotic substrate production for Mtb is shown. Isocitrate lyases 1 and 2 (ICL1/2) that serve as important Mtb anaplerotic enzymes in the glycoxylate shunt and that are the functional Mtb paralogs of methylcitrate lyases (MCLs) in the methylcitrate pathway () are also depicted. (Adapted from data in .) (B) Tryptophan depletion by the IFN-γ-induced enzyme, indolamine-2,3-dioxygenase (IDO), in activated macrophages. Mtb genes encoding the enzymes known to be involved in generating precursors of tryptophan biosynthesis are shown in blue font.
Paper: Cell-Autonomous Effector Mechanisms against Mycobacterium tuberculosis. John D. MacMicking. Cold Spring Harb Perspect Med. 2014 Oct;4(10):a018507. PMC4184915, Figure 5
Pathway figure: Nutritional immunity to Mtb
